# NtrC regulon

Organism: Silicibacter TM1040
Source: RegPrecise 3
Regulator type: Transcription factor
Regulation mode: activator (repressor)
Size: 19 genes in 5 operons
Method: comparative genomics reconstruction; positions are relative to the first gene's start codon

Regulated operons:
- glnK-amtB. Site: CGCCTAAATAACAAGCA at -159 (score 4.3). Genes: glnK (TM1040_2629): Nitrogen regulatory protein P-II; amtB (TM1040_2630): Ammonium transporter.
- ureD-ureA-ureB-ureC-Jann_1753-TM1040_0383-ureE-ureF-ureG. Site: CGCTTATTTTTTAATCA at -142 (score 4.3). Genes: ureD (TM1040_0388): Urease accessory protein, UreD; ureA (TM1040_0387): Urease, gamma subunit (EC 3.5.1.5); ureB (TM1040_0386): Urease, beta subunit (EC 3.5.1.5); ureC (TM1040_0385): Urease, alpha subunit (EC 3.5.1.5); Jann_1753 (TM1040_0384): Conserved hypothetical protein; TM1040_0383: Conserved hypothetical protein; ureE (TM1040_0382): Urease accessory protein, UreE; ureF (TM1040_0381): Urease accessory protein, UreF; ureG (TM1040_0380): Urease accessory protein, UreG.
- gdhA. Site: TGCCAAAAAATTGTGCA at -112 (score 4.7). Genes: gdhA (TM1040_2150): NADP-specific glutamate dehydrogenase (EC 1.4.1.4).
- glnB-glnA. Site: TGCCTATTTTTTAACCA at -146 (score 4.3). Genes: glnB (TM1040_1023): Nitrogen regulatory protein P-II; glnA (TM1040_1022): Glutamine synthetase type I (EC 6.3.1.2).
- nifR3-ntrB-ntrC-ntrY-ntrX. Sites: TGATTAAAAAATAGGCA at -111 (score 4.6); TGCATAAGGATTAAGCA at -18 (score 4.7). Genes: nifR3 (TM1040_1363): Predicted oxidoreductase, FAD binding; ntrB (TM1040_1362): Nitrogen regulation protein NR(II) (EC 2.7.3.-); ntrC (TM1040_1361): Nitrogen regulation protein NR(I), Fis family; ntrY (TM1040_1360): Nitrogen regulation protein NtrY, sensor kinase (EC 2.7.3.-); ntrX (TM1040_1359): Nitrogen assimilation transcriptional regulator NtrX, Fis family.

Biological process: Nitrogen assimilation
Effector: Phosphorylated NtrB, signal histidine kinase
Regulator family: Fis
Regulator locus tag: TM1040_1361
Regulog: NtrC - Rhodobacterales
